Organism: Vibrio angustum S14
Source: RegPrecise 3
Regulator type: Transcription factor
Regulation mode: repressor
Size: 6 genes in 4 operons
Method: comparative genomics reconstruction; positions are relative to the first gene's start codon

Regulated operons:
- rpmE2-rpmJ2. Site: GTTATGTTATAACATAACAATAA at -43 (score 6.6). Genes: rpmE2 (VAS14_13584): LSU ribosomal protein L31p; rpmJ2 (VAS14_13579): LSU ribosomal protein L36p.
- ribA. Site: GATGTGTTATAATATAACATATT at -260 (score 6.2). Genes: ribA (VAS14_03723): GTP cyclohydrolase II (EC 3.5.4.25).
- znuA. Sites: GTAATGTTATAATATAACATTAC at -133 (score 6.8); GATATGTTATATTGTAACATTAT at -109 (score 6.5). Genes: znuA (VAS14_17786): Zinc ABC transporter, periplasmic-binding protein ZnuA.
- znuC-znuB. Sites: ATAATGTTACAATATAACATATC at -83 (score 6.3); GTAATGTTATATTATAACATTAC at -59 (score 6.7). Genes: znuC (VAS14_17781): Zinc ABC transporter, ATP-binding protein ZnuC; znuB (VAS14_17776): Zinc ABC transporter, inner membrane permease protein ZnuB.

Regulon: Zur regulon
Biological process: Zinc homeostasis
Effector: Zinc ion, (Zn2+)
Regulator family: FUR
Regulator locus tag: VAS14_18719
Regulog: Zur - Vibrionales
